Triglycerides
Sparus aurata, Comparative Toxicogenomics Database, MeSH D014280

Effects on cell and tissue processes:
- [bisphenol A results in decreased lipid homeostasis] which results in increased abundance of Triglycerides, in Liver (PMID 29933238)
- [diisononyl phthalate results in decreased lipid homeostasis] which results in increased abundance of Triglycerides, in Liver (PMID 29933238)
- [diethylene glycol dibenzoate affects triglyceride metabolic process] which results in decreased abundance of Triglycerides, in Plasma (PMID 28843100)
